A KEGG ortholog group

Functional classification
- KEGG Orthology (KO) > Brite Hierarchies > Protein families: genetic information processing > Ubiquitin system
- Enzymes > 2. Transferases > 2.3  Acyltransferases > 2.3.2  Aminoacyltransferases > 2.3.2.27  RING-type E3 ubiquitin transferase
- Ubiquitin system > Ubiquitin ligases (E3) > Single Ring-finger type E3 > Other single Ring-finger type E3

Name of this ortholog: E3 ubiquitin-protein ligase RNF157
KEGG ortholog K25192
Symbol: RNF157
EC: 2.3.2.27

Genes in model organisms
- Homo sapiens (human): RNF157
- Mus musculus (house mouse): Rnf157
- Drosophila melanogaster (fruit fly): Mrgn1
- Rattus norvegicus (rat): Rnf157
- Danio rerio (zebrafish): rnf157

References
- Matz A et al. Regulation of neuronal survival and morphology by the E3 ubiquitin ligase RNF157. Cell Death Differ 22:626-42 (2015) PMID:25342469
